MBD2: pathway-derived functional interactions
Reactome functional interaction network. Organism: Homo sapiens.

- MBD2 inhibits (-) [inhibition] UBTF.
- MBD2 is functionally linked, without direction, to [same complex, same reaction, shared input] H3-3A, H3C1, H3C15, H4C1.
- MBD2 is functionally linked, without direction, to [same complex, shared input] CHD3, CHD4, GATAD2A, GATAD2B, HDAC1, HDAC2, MBD3, MTA2, RBBP4, RBBP7.
- MBD2 is functionally linked, without direction, to [shared input] MBD3L2, PRMT5, WDR77.